Pathway figure: A plausible biosynthetic pathway for glycosylated MAAs in N
Paper: Glycosylated Porphyra-334 and Palythine-Threonine from the Terrestrial Cyanobacterium Nostoc commune. Ehsan Nazifi, et al. Mar Drugs. 2013 Sep;11(9):3124-3154. PMC3801118, F9

Caption: A plausible biosynthetic pathway for glycosylated MAAs in N. commune (genotype D).
